Relations of Homo sapiens JHY in Comparative Toxicogenomics Database, through Pathway Commons

JHY is affected by Aflatoxin B2 alpha [PMID 30157460]; aflatoxin B1 [PMID 30157460]; benzo[a]pyrene [PMID 27901495]; benzo[e]pyrene [PMID 30157460]; bisphenol A [PMID 30951980, 31715268]; butanal [PMID 26079696]; doxorubicin [PMID 29803840]; methapyrilene [PMID 30157460]; methylmercury chloride [PMID 28001369]; nickel sulfate [PMID 22714537]; sodium arsenite [PMID 34032870, 37682722]; sulforaphane [PMID 31838189].